Rabelomycin (cpd09155) in ModelSEED biochemistry

formula C19H14O6, charge 0, mass 338.0; SMILES C[C@]1(O)CC(=O)c2c(cc(O)c3c2C(=O)c2cccc(O)c2C3=O)C1; InChIKey JJOLHRYZQSDLSA-LJQANCHMSA-N

KEGG C12402; MetaCyc CPD-12953

Formed in:
- Tetrangomycin => Rabelomycin (rxn04491)
- UWM6 <=> 4 H+ + Rabelomycin (rxn16182)
- 11-Deoxylandomycinone => Rabelomycin (rxn16187)
- H2O [inside] + ATP [inside] + Rabelomycin [inside] => ADP [inside] + Phosphate [inside] + H+ [inside] + Rabelomycin [outside] (rxn18726, EC 3.6.3.44)
- O2 + UWM6 => 2 H2O + Rabelomycin (rxn22287)